Relations of Homo sapiens RBBP9 in Comparative Toxicogenomics Database, through Pathway Commons

RBBP9 is affected by Bisphenol B [PMID 34186270]; Copper [PMID 20971185]; Enterolactone [PMID 19167446]; Lactic Acid [PMID 30851411]; Resveratrol [PMID 23557933]; atrazine [PMID 22378314]; benzo[a]pyrene [PMID 22228805, 22316170]; bisphenol F [PMID 34186270]; cadmium atom [PMID 35301059]; cisplatin [PMID 27392435]; copper(II) sulfate [PMID 19549813]; coumestrol [PMID 19167446]; cyclosporin A [PMID 25562108]; disodium selenite [PMID 18175754]; diuron [PMID 35967413]; ivermectin [PMID 32959892]; methylparaben [PMID 31745603]; nickel sulfate [PMID 22714537]; paclitaxel [PMID 15000894]; paracetamol [PMID 21420995, 26690555, 33387578]; sodium arsenite [PMID 22714537]; sunitinib [PMID 31533062]; torcetrapib [PMID 23228038]; urethane [PMID 28818685]; valproic acid [PMID 25979313].
RBBP9 is affected by zoledronic acid [PMID 20977926].